octane oxidation in an organism that the file does not name
Subsystem of OptFlux repository model iCyc792, a genome-scale metabolic model of an organism that the file does not name. It holds 1 reaction and 13 genes.
The model file names no subsystems; reactions are grouped by the subsystem or pathway that their identifiers have in BiGG, VMH, KEGG or MetaCyc, so a group may be only a fragment of its pathway.

- H+ + ATP + CoA + octanoate => PPi + AMP + Octanoyl-CoA in the cytosol. fatty-acid--CoA ligase (octanoate), peroxisomal (EC 6.2.1.3), encoded by PCC7424_0439 or PCC7424_0824 or PCC7424_2736 or PCC7424_4985 or PCC7424_5750 or PCC7424_5751 or PCC7424_5752 or PCC7424_5753 or PCC7424_5756 or PCC7424_5757 or PCC7424_5870 or PCC7424_5871 or PCC7424_5872.

Genes: PCC7424_0439, PCC7424_0824, PCC7424_2736, PCC7424_4985, PCC7424_5750, PCC7424_5751, PCC7424_5752, PCC7424_5753, PCC7424_5756, PCC7424_5757, PCC7424_5870, PCC7424_5871, PCC7424_5872